EC 1.8.1.11: asparagusate reductase

Reaction catalysed:
- 3-sulfanyl-2-(sulfanylmethyl)propanoate + NAD(+) = asparagusate + NADH + H(+)
Other names: asparagusate dehydrogenase; asparagusate reductase (NADH); asparagusic dehydrogenase
Comments:
- Also acts on lipoate.
- Formerly EC 1.6.4.7.
Class: Oxidoreductases (EC 1.-.-.-) > Acting on a sulfur group of donors (EC 1.8.-.-) > With NAD(+) or NADP(+) as acceptor (EC 1.8.1.-)
Rhea reactions: 3-sulfanyl-2-(sulfanylmethyl)propanoate + NAD(+) = asparagusate + NADH + H(+) (RHEA:14881)
